Signaling by NOTCH1 t(7;9)(NOTCH1:M1580_K2555) Translocation Mutant

Organism: Homo sapiens
Source: Reactome R-HSA-2660825

Part of: Signaling by NOTCH1 in Cancer
Contains the pathways:
- Constitutive Signaling by NOTCH1 t(7;9)(NOTCH1:M1580_K2555) Translocation Mutant

Human NOTCH1 was cloned as a chromosome 9 gene, translocated to the T-cell beta receptor (TCBR) promoter on chromosome 7 in T-cell acute lymphoblastic leukemia (T-ALL) (Ellisen et al. 1991). The translocated gene was found to be homologous to Drosophila Notch, and was initially named TAN-1 (translocation-associated Notch homolog). Although the translocation t(7;9)(q34;q34.3) is present in a small percentage of T-ALL patients, the mutant protein is highly oncogenic and its overexpression causes T-ALL-like illness in mice (Pear et al. 1996).
References, PMID: 1831692, 8642337

Genes (sub-pathways included) (7): ADAM10, ADAM17, DLL1, DLL4, JAG1, JAG2, NOTCH1